Organism: Homo sapiens
Assembly: Heterooctamer

Components:
myo-inositol hexakisphosphate (CHEBI:17401), 1 copy
manganese(2+) (CHEBI:29035), 2 copies
STRN (Striatin, UniProt O43815), 4 copies
PPP2R1A (Serine/threonine-protein phosphatase 2A 65 kDa regulatory subunit A alpha isoform, UniProt P30153), 1 copy
PPP2CA (Serine/threonine-protein phosphatase 2A catalytic subunit alpha isoform, UniProt P67775), 1 copy
STRIP2 (Striatin-interacting protein 2, UniProt Q9ULQ0), 1 copy
MOB4 (MOB-like protein phocein, UniProt Q9Y3A3), 1 copy

EC: 3.1.3.16
Rhea reactions: RHEA:20629
Evidence: biological system reconstruction evidence based on paralogy evidence used in manual assertion (ECO:0005546)
References: PMID 33633399

Complex: STRIPAK complex, STRIP2-STRN variant
Complex Portal accession: CPX-8605
Also called: Striatin-interacting phosphatase and kinase complex

Multisubunit protein phosphatase complex which acts as a signaling hub to recruit multiple catalytic and regulatory binding partners Key negative regulator of the Hippo pathway that controls tissue homeostasis and suppresses tumorigenesis. Recruited to auto-activated STK3/4 (Q13188/Q13043) via the adaptor protein SLMAP (Q14BN4) to reverse T-loop phosphorylation of these Hippo kinases, limiting their activation through feedback inhibition. Inositol hexakisphosphate acts to sense the cellular phosphate balance and may regulate phosphatase activity by stabilizing STRIP2, enabling STRIPAK assembly.

Properties: Four striatin molecules form two parallel dimers via their coiled-coil domains, which then interact in an anti-parallel fashion through their N-terminal end to further assemble into a rod-like homotetramer. Each protomer associates with the other three protomers through hydrophobic interactions. STRIP2 forms the central hub of the STRIPAK core complex and interacts with PP2CA, striatin and MOB4. Only one out of four WD40 domains of the STRN tetramer appears to be involved in complex formation, the remaining three may be tethered to the STRIPAK core through long, flexible linkers, binding potential regulators and substrates to the catalytic core..

Gene Ontology: FAR/SIN/STRIPAK complex (GO:0090443); regulation of hippo signaling (GO:0035330); phosphoprotein phosphatase activity (GO:0004721)